MNXR179256: Thiosulfate Reductase

Reaction: thiosulfate [side 1] + menaquinol-8 [side 2] = hydrogen sulfide [side 1] + menaquinone-8 [side 2] + 2 H(+) [side 1] + sulfite [side 1]
Mass and charge balanced. Transport between compartments.
Compounds:
- thiosulfate (MNXM1094289; chebi:33542), HO3S2, charge -1, SMILES [H]SS(=O)(=O)[O-]
- menaquinol-8 (MNXM1368770; chebi:61684), C51H74O2, charge 0, SMILES CC(C)=CCC/C(C)=C/CC/C(C)=C/CC/C(C)=C/CC/C(C)=C/CC/C(C)=C/CC/C(C)=C/CC/C(C)=C/CC1=C(C)C(O)=C2C=CC=CC2=C1O
- hydrogen sulfide (MNXM1366460; chebi:29919), HS, charge -1, SMILES [H][S-]
- menaquinone-8 (MNXM1370054; chebi:44027), C51H72O2, charge 0, SMILES CC(C)=CCC/C(C)=C/CC/C(C)=C/CC/C(C)=C/CC/C(C)=C/CC/C(C)=C/CC/C(C)=C/CC/C(C)=C/CC1=C(C)C(=O)C2=C(C=CC=C2)C1=O
- H(+) (MNXM1; mnx:PROTON), H, charge 1, SMILES [H+]
- sulfite (MNXM726339; chebi:17359), O3S, charge -2, SMILES O=S([O-])[O-]

The same reaction in each source database:
- ModelSEED rxn30529 (Thiosulfate Reductase; TSULR1e): H2S2O3 [inside] + Menaquinol 8 [outside] = H+ [inside] + Sulfite [inside] + H2S [inside] + Menaquinone 8 [outside]
- VMH THSr1mq: Menaquinol 8 [cytosol] + thiosulfate(2-) [extracellular] => Menaquinone 8 [cytosol] + Hydrogen sulfide [extracellular] + Sulfite [extracellular]
- VMH THSr1mqpp: Menaquinol 8 [cytosol] + thiosulfate(2-) [periplasm] => Menaquinone 8 [cytosol] + Hydrogen sulfide [periplasm] + Sulfite [periplasm]
